Carotenoids and Their Biosynthesis in Fungi
Carotenoids and Their Biosynthesis in Fungi. Gerhard Sandmann. Molecules. 2022 Feb;27(4):1431. PMC8879039, F6

Synthesis of trisporic acids from β-carotene by interactions of different mating types in Mucoraceae. (A) Pathway to trisporic acid B; (B) Final step in trisporic acid C formation.
